tributyltin
Eumetopias jubatus, Comparative Toxicogenomics Database, MeSH C011559

Interactions in context:
- tributyltin results in decreased expression of and results in decreased activity of CYP1A protein (PMID 15093319)
